L-Alanine exchange in an organism that the file does not name
Subsystem of OptFlux repository model iAK692, a genome-scale metabolic model of an organism that the file does not name. It holds 2 reactions.

1. LALAtex
   L-alanine [cytosol] <=> L-alanine [extra_organism] Closed in the default model.

Boundary reactions, extra_organism, closed by default: L-alanine.